Mutation-inactivated RASD1 to CRHR-PKA-ACTH signaling pathway
KEGG network element N00325, Homo sapiens
Type: Variant

## Definition
RASD1* // GNAI // ADCY -> cAMP -> PKA -> CREB -> ACTH

## Steps
1. RASD1* has lost its interaction with GNAI (GNAI1, GNAI2, GNAI3).
2. GNAI has lost its interaction with ADCY (ADCY1, ADCY2, ADCY3, ADCY4, ADCY5, ADCY6, ADCY7, ADCY8, ADCY9).
3. ADCY leads to cAMP (3', 5'-Cyclic AMP).
4. cAMP activates PKA (PRKACA+PRKACB+PRKACG).
5. PKA activates CREB (CREB3, CREB1, ATF2, ATF6B, CREB3L4, ATF4, CREB3L2, CREB3L3, CREB3L1, CREB5).
6. CREB activates ACTH (POMC).

## Variants
  51655v1 (RASD1*)  RASD1 mutation

## Metabolites
  3',5'-Cyclic AMP (C00575)

## Genes
  RASD1; ras related dexamethasone induced 1 (GeneID 51655)
  GNAI1; G protein subunit alpha i1 (GeneID 2770)
  GNAI2; G protein subunit alpha i2 (GeneID 2771)
  GNAI3; G protein subunit alpha i3 (GeneID 2773)
  ADCY1; adenylate cyclase 1 (GeneID 107)
  ADCY2; adenylate cyclase 2 (GeneID 108)
  ADCY3; adenylate cyclase 3 (GeneID 109)
  ADCY4; adenylate cyclase 4 (GeneID 196883)
  ADCY5; adenylate cyclase 5 (GeneID 111)
  ADCY6; adenylate cyclase 6 (GeneID 112)
  ADCY7; adenylate cyclase 7 (GeneID 113)
  ADCY8; adenylate cyclase 8 (GeneID 114)
  ADCY9; adenylate cyclase 9 (GeneID 115)
  PRKACA; protein kinase cAMP-activated catalytic subunit alpha (GeneID 5566)
  PRKACB; protein kinase cAMP-activated catalytic subunit beta (GeneID 5567)
  PRKACG; protein kinase cAMP-activated catalytic subunit gamma (GeneID 5568)
  CREB3; cAMP responsive element binding protein 3 (GeneID 10488)
  CREB1; cAMP responsive element binding protein 1 (GeneID 1385)
  ATF2; activating transcription factor 2 (GeneID 1386)
  ATF6B; activating transcription factor 6 beta (GeneID 1388)
  CREB3L4; cAMP responsive element binding protein 3 like 4 (GeneID 148327)
  ATF4; activating transcription factor 4 (GeneID 468)
  CREB3L2; cAMP responsive element binding protein 3 like 2 (GeneID 64764)
  CREB3L3; cAMP responsive element binding protein 3 like 3 (GeneID 84699)
  CREB3L1; cAMP responsive element binding protein 3 like 1 (GeneID 90993)
  CREB5; cAMP responsive element binding protein 5 (GeneID 9586)
  POMC; proopiomelanocortin (GeneID 5443)

## Network maps
  CRH-ACTH-cortisol signaling (nt06310)
  Cushing syndrome (nt06360)

## Pathways
  Cushing syndrome (hsa04934)

## Diseases
  Cushing syndrome (H01431)
  Pituitary adenomas (H01102)

## References
  Uzilov AV et al. Identification of a novel RASD1 somatic mutation in a USP8-mutated corticotroph adenoma. Cold Spring Harb Mol Case Stud 3:a001602 (2017) doi:10.1101/mcs.a001602
  Greenwood MP et al. Rasd1, a small G protein with a big role in the hypothalamic response to neuronal activation. Mol Brain 9:1 (2016) doi:10.1186/s13041-015-0182-2
  Blumer JB et al. AGS proteins: receptor-independent activators of G-protein signaling. Trends Pharmacol Sci 26:470-6 (2005) doi:10.1016/j.tips.2005.07.003
